NAD(+) synthase
Rhea reaction RHEA:21188 (part 2 of 2)

- Mycobacteroides abscessus (strain ATCC 19977 / DSM 44196 / CCUG 20993 / CIP 104536 / JCM 13569 / NCTC 13031 / TMC 1543 / L948) (Mycobacterium abscessus): nadE, NH(3)-dependent NAD(+) synthetase (B1ME26; by sequence model)
- Mycoplasmoides genitalium (strain ATCC 33530 / DSM 19775 / NCTC 10195 / G37) (Mycoplasma genitalium): nadE, NH(3)-dependent NAD(+) synthetase (P47623; by sequence model)
- Mycoplasmoides pneumoniae (strain ATCC 29342 / M129 / Subtype 1) (Mycoplasma pneumoniae): nadE, NH(3)-dependent NAD(+) synthetase (P75216; by sequence model)
- Mycoplasmopsis pulmonis (strain UAB CTIP) (Mycoplasma pulmonis): nadE, NH(3)-dependent NAD(+) synthetase (Q98PU6; by sequence model)
- Nocardia farcinica (strain IFM 10152): nadE, NH(3)-dependent NAD(+) synthetase (Q5YRN0; by sequence model)
- Oceanobacillus iheyensis (strain DSM 14371 / CIP 107618 / JCM 11309 / KCTC 3954 / HTE831): nadE, NH(3)-dependent NAD(+) synthetase (Q8ET75; by sequence model)
- Paraburkholderia phytofirmans (strain DSM 17436 / LMG 22146 / PsJN) (Burkholderia phytofirmans): nadE, NH(3)-dependent NAD(+) synthetase (B2TDV9; by sequence model)
- Pectobacterium atrosepticum (strain SCRI 1043 / ATCC BAA-672) (Erwinia carotovora subsp. atroseptica): nadE, NH(3)-dependent NAD(+) synthetase (Q6D4H8; by sequence model)
- Pectobacterium carotovorum subsp. carotovorum (strain PC1): nadE, NH(3)-dependent NAD(+) synthetase (C6DFZ6; by sequence model)
- Pelodictyon phaeoclathratiforme (strain DSM 5477 / BU-1): nadE, NH(3)-dependent NAD(+) synthetase (B4SEZ8; by sequence model)
- Photobacterium profundum (strain SS9): nadE, NH(3)-dependent NAD(+) synthetase (Q6LIU7; by sequence model)
- Picrophilus torridus (strain ATCC 700027 / DSM 9790 / JCM 10055 / NBRC 100828 / KAW 2/3): nadE, NH(3)-dependent NAD(+) synthetase (Q6L0D1; by sequence model)
- Pseudoalteromonas translucida (strain TAC 125): nadE, NH(3)-dependent NAD(+) synthetase (Q3IF87; by sequence model)
- Pseudomonas aeruginosa (strain ATCC 15692 / DSM 22644 / CIP 104116 / JCM 14847 / LMG 12228 / 1C / PRS 101 / PAO1): nadE, NH(3)-dependent NAD(+) synthetase (Q9HUP3; by sequence model)
- Pseudomonas aeruginosa (strain LESB58): nadE, NH(3)-dependent NAD(+) synthetase (B7V1Y3; by sequence model)
- Pseudomonas aeruginosa (strain UCBPP-PA14): nadE, NH(3)-dependent NAD(+) synthetase (Q02F98; by sequence model)
- Pseudomonas entomophila (strain DSM 28517 / CCUG 61470 / CECT 7985 / L48): nadE, NH(3)-dependent NAD(+) synthetase (Q1I469; by sequence model)
- Pseudomonas fluorescens (strain Pf0-1): nadE, NH(3)-dependent NAD(+) synthetase (Q3KIW5; by sequence model)
- Pseudomonas paraeruginosa (strain DSM 24068 / PA7) (Pseudomonas aeruginosa (strain PA7)): nadE, NH(3)-dependent NAD(+) synthetase (A6VD32; by sequence model)
- Pseudomonas putida (strain ATCC 47054 / DSM 6125 / CFBP 8728 / NCIMB 11950 / KT2440): nadE, NH(3)-dependent NAD(+) synthetase (Q88DF6; by sequence model)
- Pseudomonas putida (strain ATCC 700007 / DSM 6899 / JCM 31910 / BCRC 17059 / LMG 24140 / F1): nadE, NH(3)-dependent NAD(+) synthetase (A5W9Q7; by sequence model)
- Pseudomonas putida (strain GB-1): nadE, NH(3)-dependent NAD(+) synthetase (B0KKX4; by sequence model)
- Pseudomonas putida (strain W619): nadE, NH(3)-dependent NAD(+) synthetase (B1J649; by sequence model)
- Pseudomonas savastanoi pv. phaseolicola (strain 1448A / Race 6) (Pseudomonas syringae pv. phaseolicola (strain 1448A / Race 6)): nadE, NH(3)-dependent NAD(+) synthetase (Q48NY2; by sequence model)
- Pseudomonas syringae pv. syringae (strain B728a): nadE, NH(3)-dependent NAD(+) synthetase (Q4ZYV8; by sequence model)
- Pseudomonas syringae pv. tomato (strain ATCC BAA-871 / DC3000): nadE, NH(3)-dependent NAD(+) synthetase (Q87VL4; by sequence model)
- Psychromonas ingrahamii (strain DSM 17664 / CCUG 51855 / 37): nadE, NH(3)-dependent NAD(+) synthetase (A1SZH7; by sequence model)
- Pyrobaculum aerophilum (strain ATCC 51768 / DSM 7523 / JCM 9630 / CIP 104966 / NBRC 100827 / IM2): nadE, NH(3)-dependent NAD(+) synthetase (Q8ZXL4; by sequence model)
- Pyrococcus abyssi (strain GE5 / Orsay): nadE, NH(3)-dependent NAD(+) synthetase (Q9V2A9; by sequence model)
- Pyrococcus furiosus (strain ATCC 43587 / DSM 3638 / JCM 8422 / Vc1): nadE, NH(3)-dependent NAD(+) synthetase (Q8U4I9; by sequence model)
- Pyrococcus horikoshii (strain ATCC 700860 / DSM 12428 / JCM 9974 / NBRC 100139 / OT-3): nadE, NH(3)-dependent NAD(+) synthetase (O57921; by sequence model)
- Rhizobium meliloti (strain 1021) (Ensifer meliloti) (Sinorhizobium meliloti): nadE, NH(3)-dependent NAD(+) synthetase (Q92TY6; by sequence model)
- Rhizobium rhizogenes (strain K84 / ATCC BAA-868) (Agrobacterium radiobacter): nadE, NH(3)-dependent NAD(+) synthetase (B9JNG1; by sequence model)
- Rhodococcus erythropolis (strain PR4 / NBRC 100887): nadE, NH(3)-dependent NAD(+) synthetase (C0ZXG7; by sequence model)
- Rhodococcus jostii (strain RHA1): nadE, NH(3)-dependent NAD(+) synthetase (Q0S2M9; by sequence model)
- Rhodococcus opacus (strain B4): nadE, NH(3)-dependent NAD(+) synthetase (C1B1N8; by sequence model)
- Saccharolobus solfataricus (strain ATCC 35092 / DSM 1617 / JCM 11322 / P2) (Sulfolobus solfataricus): nadE, NH(3)-dependent NAD(+) synthetase (Q97WN9; by sequence model)
- Salmonella agona (strain SL483): nadE, NH(3)-dependent NAD(+) synthetase (B5F7I4; by sequence model)
- Salmonella arizonae (strain ATCC BAA-731 / CDC346-86 / RSK2980): nadE, NH(3)-dependent NAD(+) synthetase (A9MFF4; by sequence model)
- Salmonella choleraesuis (strain SC-B67): nadE, NH(3)-dependent NAD(+) synthetase (Q57PX4; by sequence model)
- Salmonella dublin (strain CT_02021853): nadE, NH(3)-dependent NAD(+) synthetase (B5FJD0; by sequence model)
- Salmonella enteritidis PT4 (strain P125109): nadE, NH(3)-dependent NAD(+) synthetase (B5QWI3; by sequence model)
- Salmonella gallinarum (strain 287/91 / NCTC 13346): nadE, NH(3)-dependent NAD(+) synthetase (B5RAZ4; by sequence model)
- Salmonella heidelberg (strain SL476): nadE, NH(3)-dependent NAD(+) synthetase (B4TGE8; by sequence model)
- Salmonella newport (strain SL254): nadE, NH(3)-dependent NAD(+) synthetase (B4T4K7; by sequence model)
- Salmonella paratyphi A (strain AKU_12601): nadE, NH(3)-dependent NAD(+) synthetase (B5BA65; by sequence model)
- Salmonella paratyphi A (strain ATCC 9150 / SARB42): nadE, NH(3)-dependent NAD(+) synthetase (Q5PHB6; by sequence model)
- Salmonella paratyphi B (strain ATCC BAA-1250 / SPB7): nadE, NH(3)-dependent NAD(+) synthetase (A9N269; by sequence model)
- Salmonella paratyphi C (strain RKS4594): nadE, NH(3)-dependent NAD(+) synthetase (C0Q6X4; by sequence model)
- Salmonella schwarzengrund (strain CVM19633): nadE, NH(3)-dependent NAD(+) synthetase (B4TUC9; by sequence model)
- Salmonella typhi: nadE, NH(3)-dependent NAD(+) synthetase (Q8Z6G6; by sequence model)
- Salmonella typhimurium (strain LT2 / SGSC1412 / ATCC 700720): nadE, NH(3)-dependent NAD(+) synthetase (Q8ZPU5; by sequence model)
- Shewanella amazonensis (strain ATCC BAA-1098 / SB2B): nadE, NH(3)-dependent NAD(+) synthetase (A1S5V3; by sequence model)
- Shewanella baltica (strain OS155 / ATCC BAA-1091): nadE, NH(3)-dependent NAD(+) synthetase (A3D5M3; by sequence model)
- Shewanella baltica (strain OS185): nadE, NH(3)-dependent NAD(+) synthetase (A6WPH7; by sequence model)
- Shewanella baltica (strain OS195): nadE, NH(3)-dependent NAD(+) synthetase (A9L564; by sequence model)
- Shewanella baltica (strain OS223): nadE, NH(3)-dependent NAD(+) synthetase (B8E735; by sequence model)
- Shewanella denitrificans (strain OS217 / ATCC BAA-1090 / DSM 15013): nadE, NH(3)-dependent NAD(+) synthetase (Q12PA8; by sequence model)
- Shewanella frigidimarina (strain NCIMB 400): nadE, NH(3)-dependent NAD(+) synthetase (Q084C2; by sequence model)
- Shewanella halifaxensis (strain HAW-EB4): nadE, NH(3)-dependent NAD(+) synthetase (B0TK55; by sequence model)
- Shewanella oneidensis (strain ATCC 700550 / JCM 31522 / CIP 106686 / LMG 19005 / NCIMB 14063 / MR-1): nadE, NH(3)-dependent NAD(+) synthetase (Q8EFF2; by sequence model)
- Shewanella pealeana (strain ATCC 700345 / ANG-SQ1): nadE, NH(3)-dependent NAD(+) synthetase (A8H3E4; by sequence model)
- Shewanella piezotolerans (strain WP3 / JCM 13877): nadE, NH(3)-dependent NAD(+) synthetase (B8CNP2; by sequence model)
- Shewanella putrefaciens (strain CN-32 / ATCC BAA-453): nadE, NH(3)-dependent NAD(+) synthetase (A4Y7T2; by sequence model)
- Shewanella sediminis (strain HAW-EB3): nadE, NH(3)-dependent NAD(+) synthetase (A8FU90; by sequence model)
- Shewanella sp. (strain W3-18-1): nadE, NH(3)-dependent NAD(+) synthetase (A1RIQ6; by sequence model)
- Shewanella woodyi (strain ATCC 51908 / MS32): nadE, NH(3)-dependent NAD(+) synthetase (B1KJ47; by sequence model)
- Shigella boydii serotype 18 (strain CDC 3083-94 / BS512): nadE, NH(3)-dependent NAD(+) synthetase (B2U3C0; by sequence model)
- Shigella boydii serotype 4 (strain Sb227): nadE, NH(3)-dependent NAD(+) synthetase (Q321N2; by sequence model)
- Shigella dysenteriae serotype 1 (strain Sd197): nadE, NH(3)-dependent NAD(+) synthetase (Q32G79; by sequence model)
- Shigella flexneri: nadE, NH(3)-dependent NAD(+) synthetase (Q83RG5; by sequence model)
- Shigella flexneri serotype 5b (strain 8401): nadE, NH(3)-dependent NAD(+) synthetase (Q0T4U8; by sequence model)
- Shigella sonnei (strain Ss046): nadE, NH(3)-dependent NAD(+) synthetase (Q3Z287; by sequence model)
- Sodalis glossinidius (strain morsitans): nadE, NH(3)-dependent NAD(+) synthetase (Q2NRT4; by sequence model)
- Staphylococcus aureus (strain COL): nadE, NH(3)-dependent NAD(+) synthetase (Q5HEK9; by sequence model)
- Staphylococcus aureus (strain JH1): nadE, NH(3)-dependent NAD(+) synthetase (A6U318; by sequence model)
- Staphylococcus aureus (strain JH9): nadE, NH(3)-dependent NAD(+) synthetase (A5IU80; by sequence model)
- Staphylococcus aureus (strain MRSA252): nadE, NH(3)-dependent NAD(+) synthetase (Q6GFE4; by sequence model)
- Staphylococcus aureus (strain MSSA476): nadE, NH(3)-dependent NAD(+) synthetase (Q6G820; by sequence model)
- Staphylococcus aureus (strain MW2): nadE, NH(3)-dependent NAD(+) synthetase (P65507; by sequence model)
- Staphylococcus aureus (strain Mu3 / ATCC 700698): nadE, NH(3)-dependent NAD(+) synthetase (A7X442; by sequence model)
- Staphylococcus aureus (strain Mu50 / ATCC 700699): nadE, NH(3)-dependent NAD(+) synthetase (P65506; by sequence model)
- Staphylococcus aureus (strain N315): nadE, NH(3)-dependent NAD(+) synthetase (P99150; by sequence model)
- Staphylococcus aureus (strain NCTC 8325 / PS 47): nadE, NH(3)-dependent NAD(+) synthetase (Q2G236; by sequence model)
- Staphylococcus aureus (strain Newman): nadE, NH(3)-dependent NAD(+) synthetase (A6QIE0; by sequence model)
- Staphylococcus aureus (strain USA300 / TCH1516): nadE, NH(3)-dependent NAD(+) synthetase (A8Z2S7; by sequence model)
- Staphylococcus aureus (strain USA300): nadE, NH(3)-dependent NAD(+) synthetase (Q2FFI3; by sequence model)
- Staphylococcus aureus (strain bovine RF122 / ET3-1): nadE, NH(3)-dependent NAD(+) synthetase (Q2YU60; by sequence model)
- Staphylococcus epidermidis (strain ATCC 12228 / FDA PCI 1200): nadE, NH(3)-dependent NAD(+) synthetase (Q8CNP1; by sequence model)
- Staphylococcus epidermidis (strain ATCC 35984 / DSM 28319 / BCRC 17069 / CCUG 31568 / BM 3577 / RP62A): nadE, NH(3)-dependent NAD(+) synthetase (Q5HN23; by sequence model)
- Staphylococcus haemolyticus (strain JCSC1435): nadE, NH(3)-dependent NAD(+) synthetase (Q4L7M6; by sequence model)
- Staphylococcus saprophyticus subsp. saprophyticus (strain ATCC 15305 / DSM 20229 / NCIMB 8711 / NCTC 7292 / S-41): nadE, NH(3)-dependent NAD(+) synthetase (Q49YV6; by sequence model)
- Staphylothermus marinus (strain ATCC 43588 / DSM 3639 / JCM 9404 / F1): nadE, NH(3)-dependent NAD(+) synthetase (A3DP41; by sequence model)
- Streptococcus agalactiae serotype III (strain NEM316): nadE, NH(3)-dependent NAD(+) synthetase (Q8E771; by sequence model)
- Streptococcus agalactiae serotype Ia (strain ATCC 27591 / A909 / CDC SS700): nadE, NH(3)-dependent NAD(+) synthetase (Q3K383; by sequence model)
- Streptococcus agalactiae serotype V (strain ATCC BAA-611 / 2603 V/R): nadE, NH(3)-dependent NAD(+) synthetase (Q8E1Q7; by sequence model)
- Streptococcus equi subsp. equi (strain 4047): nadE, NH(3)-dependent NAD(+) synthetase (C0M795; by sequence model)
- Streptococcus equi subsp. zooepidemicus (strain H70): nadE, NH(3)-dependent NAD(+) synthetase (C0MGX1; by sequence model)
- Streptococcus equi subsp. zooepidemicus (strain MGCS10565): nadE, NH(3)-dependent NAD(+) synthetase (B4U4I9; by sequence model)
- Streptococcus gordonii (strain Challis / ATCC 35105 / BCRC 15272 / CH1 / DL1 / V288): nadE, NH(3)-dependent NAD(+) synthetase (A8AVT9; by sequence model)
- Streptococcus mutans serotype c (strain ATCC 700610 / UA159): nadE, NH(3)-dependent NAD(+) synthetase (Q8CWY4; by sequence model)
- Streptococcus pneumoniae (strain 70585): nadE, NH(3)-dependent NAD(+) synthetase (C1C818; by sequence model)
- Streptococcus pneumoniae (strain ATCC 700669 / Spain 23F-1): nadE, NH(3)-dependent NAD(+) synthetase (B8ZKX7; by sequence model)
- Streptococcus pneumoniae (strain ATCC BAA-255 / R6): nadE, NH(3)-dependent NAD(+) synthetase (P65509; by sequence model)
- Streptococcus pneumoniae (strain CGSP14): nadE, NH(3)-dependent NAD(+) synthetase (B2IQN8; by sequence model)
- Streptococcus pneumoniae (strain Hungary19A-6): nadE, NH(3)-dependent NAD(+) synthetase (B1ICL9; by sequence model)
- Streptococcus pneumoniae (strain JJA): nadE, NH(3)-dependent NAD(+) synthetase (C1CF07; by sequence model)
- Streptococcus pneumoniae (strain P1031): nadE, NH(3)-dependent NAD(+) synthetase (C1CLC7; by sequence model)
- Streptococcus pneumoniae (strain Taiwan19F-14): nadE, NH(3)-dependent NAD(+) synthetase (C1CQT7; by sequence model)
- Streptococcus pneumoniae serotype 19F (strain G54): nadE, NH(3)-dependent NAD(+) synthetase (B5E5S7; by sequence model)
- Streptococcus pneumoniae serotype 2 (strain D39 / NCTC 7466): nadE, NH(3)-dependent NAD(+) synthetase (Q04JT1; by sequence model)
- Streptococcus pneumoniae serotype 4 (strain ATCC BAA-334 / TIGR4): nadE, NH(3)-dependent NAD(+) synthetase (P65508; by sequence model)
- Streptococcus pyogenes serotype M1: nadE, NH(3)-dependent NAD(+) synthetase (Q99YK9; by sequence model)
- Streptococcus pyogenes serotype M18 (strain MGAS8232): nadE, NH(3)-dependent NAD(+) synthetase (Q8NZY8; by sequence model)
- Streptococcus pyogenes serotype M2 (strain MGAS10270): nadE, NH(3)-dependent NAD(+) synthetase (Q1JFM0; by sequence model)
- Streptococcus pyogenes serotype M3 (strain ATCC BAA-595 / MGAS315): nadE, NH(3)-dependent NAD(+) synthetase (P0DC64; by sequence model)
- Streptococcus pyogenes serotype M3 (strain SSI-1): nadE, NH(3)-dependent NAD(+) synthetase (P0DC65; by sequence model)
- Streptococcus pyogenes serotype M5 (strain Manfredo): nadE, NH(3)-dependent NAD(+) synthetase (A2RD51; by sequence model)
- Streptococcus pyogenes serotype M6 (strain ATCC BAA-946 / MGAS10394): nadE, NH(3)-dependent NAD(+) synthetase (Q5XAM5; by sequence model)
- Streptococcus sanguinis (strain SK36): nadE, NH(3)-dependent NAD(+) synthetase (A3CPY9; by sequence model)
- Streptococcus suis (strain 05ZYH33): nadE, NH(3)-dependent NAD(+) synthetase (A4VX00; by sequence model)
- Streptococcus suis (strain 98HAH33): nadE, NH(3)-dependent NAD(+) synthetase (A4W3A3; by sequence model)
- Streptococcus thermophilus (strain ATCC BAA-250 / LMG 18311): nadE, NH(3)-dependent NAD(+) synthetase (Q5M652; by sequence model)
- Streptococcus thermophilus (strain ATCC BAA-491 / LMD-9): nadE, NH(3)-dependent NAD(+) synthetase (Q03MI7; by sequence model)
- Streptococcus thermophilus (strain CNRZ 1066): nadE, NH(3)-dependent NAD(+) synthetase (Q5M1L1; by sequence model)
- Streptococcus uberis (strain ATCC BAA-854 / 0140J): nadE, NH(3)-dependent NAD(+) synthetase (B9DV66; by sequence model)
- Streptomyces coelicolor (strain ATCC BAA-471 / A3(2) / M145): nadE, NH(3)-dependent NAD(+) synthetase (Q9RJM5; by sequence model)
- Stutzerimonas stutzeri (strain A1501) (Pseudomonas stutzeri): nadE, NH(3)-dependent NAD(+) synthetase (A4VKK4; by sequence model)
- Sulfolobus acidocaldarius (strain ATCC 33909 / DSM 639 / JCM 8929 / NBRC 15157 / NCIMB 11770): nadE, NH(3)-dependent NAD(+) synthetase (Q4JCP0; by sequence model)
- Sulfurisphaera tokodaii (strain DSM 16993 / JCM 10545 / NBRC 100140 / 7) (Sulfolobus tokodaii): nadE, NH(3)-dependent NAD(+) synthetase (Q96YL5; by sequence model)
- Syntrophomonas wolfei subsp. wolfei (strain DSM 2245B / Goettingen): nadE, NH(3)-dependent NAD(+) synthetase (Q0AX10; by sequence model)
- Thermococcus kodakarensis (strain ATCC BAA-918 / JCM 12380 / KOD1) (Pyrococcus kodakaraensis (strain KOD1)): nadE, NH(3)-dependent NAD(+) synthetase (Q5JJ65; by sequence model)
- Thermococcus sibiricus (strain DSM 12597 / MM 739): nadE, NH(3)-dependent NAD(+) synthetase (C6A5B5; by sequence model)
- Thermoplasma acidophilum (strain ATCC 25905 / DSM 1728 / JCM 9062 / NBRC 15155 / AMRC-C165): nadE, NH(3)-dependent NAD(+) synthetase (Q9HJR8; by sequence model)
- Thermoplasma volcanium (strain ATCC 51530 / DSM 4299 / JCM 9571 / NBRC 15438 / GSS1): nadE, NH(3)-dependent NAD(+) synthetase (Q979W4; by sequence model)
- Thermotoga maritima (strain ATCC 43589 / DSM 3109 / JCM 10099 / NBRC 100826 / MSB8): nadE1, NH(3)-dependent NAD(+) synthetase (Q9WZB3; by sequence model)
- Thermotoga neapolitana (strain ATCC 49049 / DSM 4359 / NBRC 107923 / NS-E): nadE, NH(3)-dependent NAD(+) synthetase (B9KAZ2; by sequence model)
- Trichlorobacter lovleyi (strain ATCC BAA-1151 / DSM 17278 / SZ) (Geobacter lovleyi): nadE, NH(3)-dependent NAD(+) synthetase (B3E4K8; by sequence model)
- Tropheryma whipplei (strain TW08/27) (Whipple's bacillus): nadE, NH(3)-dependent NAD(+) synthetase (Q83HW8; by sequence model)
- Tropheryma whipplei (strain Twist) (Whipple's bacillus): nadE, NH(3)-dependent NAD(+) synthetase (Q83GA8; by sequence model)
- Vibrio atlanticus (strain LGP32) (Vibrio splendidus (strain Mel32)): nadE, NH(3)-dependent NAD(+) synthetase (B7VQP3; by sequence model)
- Vibrio campbellii (strain ATCC BAA-1116): nadE, NH(3)-dependent NAD(+) synthetase (A7N654; by sequence model)
- Vibrio cholerae serotype O1 (strain ATCC 39315 / El Tor Inaba N16961): nadE, NH(3)-dependent NAD(+) synthetase (Q9KMW1; by sequence model)
- Vibrio cholerae serotype O1 (strain ATCC 39541 / Classical Ogawa 395 / O395): nadE, NH(3)-dependent NAD(+) synthetase (A5EYT7; by sequence model)
- Vibrio cholerae serotype O1 (strain M66-2): nadE, NH(3)-dependent NAD(+) synthetase (C3LUM7; by sequence model)
- Vibrio parahaemolyticus serotype O3:K6 (strain RIMD 2210633): nadE, NH(3)-dependent NAD(+) synthetase (Q87J41; by sequence model)
- Vibrio vulnificus (strain CMCP6): nadE, NH(3)-dependent NAD(+) synthetase (Q8D3T7; by sequence model)
- Vibrio vulnificus (strain YJ016): nadE, NH(3)-dependent NAD(+) synthetase (Q7MFB0; by sequence model)
- Wolinella succinogenes (strain ATCC 29543 / DSM 1740 / CCUG 13145 / JCM 31913 / LMG 7466 / NCTC 11488 / FDC 602W) (Vibrio succinogenes): nadE, NH(3)-dependent NAD(+) synthetase (Q7MAJ5; by sequence model)

Literature: PMID:4290215, PMID:17642516, PMID:8195100, PMID:7890752
